MNXR186380: NAD(P)(+) transhydrogenase (ferredoxin)

Reaction: NADH (MNXM10) + H(+) (MNXM1) + 2 NADP(+) (MNXM5) + 2 Reduced-ferredoxins (MNXM681091) = 2 Oxidized-ferredoxins (MNXM588581) + 2 NADPH (MNXM738702) + NAD(+) (MNXM8)
Mass and charge balanced.
Compounds:
- NADH (MNXM10; chebi:57945), C21H27N7O14P2, charge -2, SMILES NC(=O)C1=CN([C@@H]2O[C@H](COP(=O)([O-])OP(=O)([O-])OC[C@H]3O[C@@H](N4C=NC5=C4N=CN=C5N)[C@H](O)[C@@H]3O)[C@@H](O)[C@H]2O)C=CC1
- H(+) (MNXM1; mnx:PROTON), H, charge 1, SMILES [H+]
- NADP(+) (MNXM5; chebi:58349), C21H25N7O17P3, charge -3, SMILES NC(=O)C1=CC=C[N+]([C@@H]2O[C@H](COP(=O)([O-])OP(=O)([O-])OC[C@H]3O[C@@H](N4C=NC5=C4N=CN=C5N)[C@H](OP(=O)([O-])[O-])[C@@H]3O)[C@@H](O)[C@H]2O)=C1
- Reduced-ferredoxins (MNXM681091; seedM:cpd28082), Fe2S2*8, charge 5, SMILES [*][*][Fe+2]1([*][*])S[Fe+3]([*][*])([*][*])S1
- Oxidized-ferredoxins (MNXM588581; seedM:cpd27757), Fe2S2*8, charge 6, SMILES [*][*][Fe+3]1([*][*])S[Fe+3]([*][*])([*][*])S1
- NADPH (MNXM738702; chebi:57783), C21H26N7O17P3, charge -4, SMILES NC(=O)C1=CN([C@@H]2O[C@H](COP(=O)([O-])OP(=O)([O-])OC[C@H]3O[C@@H](N4C=NC5=C4N=CN=C5N)[C@H](OP(=O)([O-])[O-])[C@@H]3O)[C@@H](O)[C@H]2O)C=CC1
- NAD(+) (MNXM8; chebi:57540), C21H26N7O14P2, charge -1, SMILES NC(=O)C1=CC=C[N+]([C@@H]2O[C@H](COP(=O)([O-])OP(=O)([O-])OC[C@H]3O[C@@H](N4C=NC5=C4N=CN=C5N)[C@H](O)[C@@H]3O)[C@@H](O)[C@H]2O)=C1
EC numbers: 1.6.1.4 (NAD(P)(+) transhydrogenase (ferredoxin))

The same reaction in each source database:
- ModelSEED rxn45586: NADH + 2 NADP + H+ + 2 Reduced-ferredoxins = NAD + 2 NADPH + 2 Oxidized-ferredoxins
